Pathway figure: Role of mucolipin-1 (TRPML1) during mTOR and TFEB signaling
Paper: Current concepts in the neuropathogenesis of mucolipidosis type IV. Lauren C. Boudewyn, et al. J Neurochem. ;148(5):669-689. PMC6239999, F3

Caption: Role of mucolipin-1 (TRPML1) during mTOR and TFEB signaling. As described in the text, in response to a low nutrient state (1) mTOR dissociates from the lysosome and lysosomal calcium efflux is triggered through mucolipin-1 (2), allowing for activation of the phosphatase calcineurin (3). Calcineurin in turn dephosphorylates TFEB (4), which promotes its translocation across the nuclear envelope to activate lysosomal biogenesis and autophagy gene expression (5). In response to a high nutrient state (6), mTORC1 scaffolding proteins are recruited to the lysosomal surface and mTORC1 docks on this lysosomal platform (7). Activated mTORC1 then phosphorylates TFEB (8), which promotes its association with 14-3-3 proteins sequestering TFEB within its cytosolic location and thereby downregulates lysosomal biogenesis/autophagy gene expression (9). In response to nutrient availability, mTORC1 also phosphorylates mucolipin-1 directly (10), which reduces its channel activity and would further promote cytosolic localization of TFEB in a phosphorylated state. Mucolipin-1's ability to respond to low nutrient states by releasing calcium (see 2, above) has been suggested to be due to relief of mTOR-mediated phosphorylation of mucolipin-1. These key roles of mucolipin-1 in the nutrient sensing pathway governed by mTORC1 have been previously highlighted in other reviews (). (; ; ; ; Settembre et al. 2013a).
